A mathematical model

Component beta_1_adrenergic_parameters
  values: K_H = 0.035 uM, K_L = 0.386 uM, K_C = 8.809 uM
  L_iso = {1 if time > 120 and time <= 720; otherwise 1}
Component muscarinic_parameters
  values: K_H = 0.16 uM, K_L = 11 uM, K_C = 30 uM
  L_ach = {0 if time > 240 and time <= 540; otherwise 0}
Component PDE_parameters
  values: k_PDE2 = 20 per sec, Km_PDE2 = 50 uM, k_PDE3 = 1.25 per sec, Km_PDE3 = 0.08 uM, k_PDE4 = 2.5 per sec, Km_PDE4 = 2.2 uM
Component G_s_parameters
  values: k_act1 = 5 per sec, k_act2 = 0.1 per sec, k_hydr = 0.8 per sec, k_reas = 1210 per uM per sec
Component G_i_parameters
  values: k_act1 = 2.5 per sec, k_act2 = 0.05 per sec, k_hydr = 0.8 per sec, k_reas = 1210 per uM per sec
Component caveolar_beta_1_adrenergic_receptor_module
  values: R_Total = 0.633 uM
  R = R_Total - LR - LRG - RG
  LR = L_iso * R / K_L
  LRG = L_iso * R * G / (K_H * K_C / K_L)
  RG = R * G / K_C
Component caveolar_muscarinic_receptor_module
  values: R_Total = 0.633 uM
  R = R_Total - LR - LRG - RG
  LR = L_ach * R / K_L
  LRG = L_ach * R * G / (K_H * K_C / K_L)
  RG = R * G / K_C
Component caveolar_G_s_protein_activation_module
  values: Gs_alpha_GTP = 0.0419834 uM, Gs_beta_gamma = 0.0426345 uM, Gs_alpha_GDP = 0.000651061 uM, Gs_Total = 10 uM
  d(Gs_alpha_GTP)/dtime = RG * k_act2 + LRG * k_act1 - Gs_alpha_GTP * k_hydr
  d(Gs_beta_gamma)/dtime = RG * k_act2 + LRG * k_act1 - Gs_alpha_GDP * Gs_beta_gamma * k_reas
  d(Gs_alpha_GDP)/dtime = Gs_alpha_GTP * k_hydr - Gs_alpha_GDP * Gs_beta_gamma * k_reas
  Gs_alpha_beta_gamma = Gs_Total - Gs_alpha_GTP - Gs_alpha_GDP
Component caveolar_G_i_protein_activation_module
  values: Gi_alpha_GTP = 0.012645 uM, Gi_beta_gamma = 0.0132748 uM, Gi_alpha_GDP = 0.00062979 uM, Gi_Total = 20 uM
  d(Gi_alpha_GTP)/dtime = RG * k_act2 + LRG * k_act1 - Gi_alpha_GTP * k_hydr
  d(Gi_beta_gamma)/dtime = RG * k_act2 + LRG * k_act1 - Gi_alpha_GDP * Gi_beta_gamma * k_reas
  d(Gi_alpha_GDP)/dtime = Gi_alpha_GTP * k_hydr - Gi_alpha_GDP * Gi_beta_gamma * k_reas
  Gi_alpha_beta_gamma = Gi_Total - Gi_alpha_GTP - Gi_alpha_GDP
Component extracaveolar_beta_1_adrenergic_receptor_module
  values: R_Total = 0.633 uM
  R = R_Total - LR - LRG - RG
  LR = L_iso * R / K_L
  LRG = L_iso * R * G / (K_H * K_C / K_L)
  RG = R * G / K_C
Component extracaveolar_muscarinic_receptor_module
  values: R_Total = 0.633 uM
  R = R_Total - LR - LRG - RG
  LR = L_ach * R / K_L
  LRG = L_ach * R * G / (K_H * K_C / K_L)
  RG = R * G / K_C
Component extracaveolar_G_s_protein_activation_module
  values: Gs_alpha_GTP = 0.0838669 uM, Gs_beta_gamma = 0.0845229 uM, Gs_alpha_GDP = 0.000656025 uM, Gs_Total = 10 uM
  d(Gs_alpha_GTP)/dtime = RG * k_act2 + LRG * k_act1 - Gs_alpha_GTP * k_hydr
  d(Gs_beta_gamma)/dtime = RG * k_act2 + LRG * k_act1 - Gs_alpha_GDP * Gs_beta_gamma * k_reas
  d(Gs_alpha_GDP)/dtime = Gs_alpha_GTP * k_hydr - Gs_alpha_GDP * Gs_beta_gamma * k_reas
  Gs_alpha_beta_gamma = Gs_Total - Gs_alpha_GTP - Gs_alpha_GDP
Component extracaveolar_G_i_protein_activation_module
  values: Gi_alpha_GTP = 0.0010187 uM, Gi_beta_gamma = 0.00147525 uM, Gi_alpha_GDP = 0.000456548 uM, Gi_Total = 1 uM
  d(Gi_alpha_GTP)/dtime = RG * k_act2 + LRG * k_act1 - Gi_alpha_GTP * k_hydr
  d(Gi_beta_gamma)/dtime = RG * k_act2 + LRG * k_act1 - Gi_alpha_GDP * Gi_beta_gamma * k_reas
  d(Gi_alpha_GDP)/dtime = Gi_alpha_GTP * k_hydr - Gi_alpha_GDP * Gi_beta_gamma * k_reas
  Gi_alpha_beta_gamma = Gi_Total - Gi_alpha_GTP - Gi_alpha_GDP
Component AC56_module
  values: AC_56 = 3.379 uM, AF56 = 500, MW_AC56 = 130 kDa, ATP = 5000 uM, Km_ATP = 315 uM
  k_AC56 = (0.7 + 3.8234 * (Gs_alpha_GTP / 1)^0.9787 / (0.1986 + (Gs_alpha_GTP / 1)^0.9787)) * (1 + 1 / 1.4432 * (-1.0061) * (Gi_alpha_GTP / 1)^0.8356 / (0.1918 + (Gi_alpha_GTP / 1)^0.8356)) * MW_AC56 / 60 * 0.001
  dcAMP_AC_56_dt = k_AC56 * AC_56 * AF56 * ATP / (Km_ATP + ATP)
Component AC47_ecav_module
  values: AC_47_ecav = 0.2 uM, AF47 = 130, MW_AC47 = 130 kDa, ATP = 5000 uM, Km_ATP = 315 uM
  k_AC47_ecav = (0.063 + 2.01 * (Gs_alpha_GTP * 1000)^1.0043 / (31.544 + (Gs_alpha_GTP * 1000)^1.0043)) * (1 + 1 / 3.01 * 49.1 * (Gi_beta_gamma * 1000)^0.8921 / (25.44 + (Gi_beta_gamma * 1000)^0.8921)) * MW_AC47 / 60 * 0.001
  dcAMP_AC_47_ecav_dt = k_AC47_ecav * AC_47_ecav * AF47 * ATP / (Km_ATP + ATP)
Component AC47_cyt_module
  values: k_AC47_cyt = 0.00108 per sec, AC_47_cyt = 0.136 uM, AF47 = 130, ATP = 5000 uM, Km_ATP = 315 uM
  dcAMP_AC_47_cyt_dt = k_AC47_cyt * AC_47_cyt * AF47 * ATP / (Km_ATP + ATP)
Component caveolar_PDE_module
  values: PDE2 = 4.5 uM, PDE3 = 5.6 uM, PDE4 = 2 uM
  dcAMP_cav_PDE2_dt = k_PDE2 * PDE2 * cAMP_cav / (Km_PDE2 + cAMP_cav)
  dcAMP_cav_PDE3_dt = k_PDE3 * PDE3 * cAMP_cav / (Km_PDE3 + cAMP_cav)
  dcAMP_cav_PDE4_dt = k_PDE4 * PDE4 * cAMP_cav / (Km_PDE4 + cAMP_cav)
Component extracaveolar_PDE_module
  values: PDE2 = 0.02 uM, PDE4 = 0.16 uM
  dcAMP_ecav_PDE2_dt = k_PDE2 * PDE2 * cAMP_ecav / (Km_PDE2 + cAMP_ecav)
  dcAMP_ecav_PDE4_dt = k_PDE4 * PDE4 * cAMP_ecav / (Km_PDE4 + cAMP_ecav)
Component bulk_cytoplasmic_PDE_module
  values: PDE2 = 0.005 uM, PDE3 = 0.0075 uM, PDE4 = 0.005 uM
  dcAMP_cyt_PDE2_dt = k_PDE2 * PDE2 * cAMP_cyt / (Km_PDE2 + cAMP_cyt)
  dcAMP_cyt_PDE3_dt = k_PDE3 * PDE3 * cAMP_cyt / (Km_PDE3 + cAMP_cyt)
  dcAMP_cyt_PDE4_dt = k_PDE4 * PDE4 * cAMP_cyt / (Km_PDE4 + cAMP_cyt)
Component cAMP_flux_module
  values: cAMP_cav = 0.117504 uM, cAMP_ecav = 1.0922 uM, cAMP_cyt = 0.992584 uM, V_cell = 3.8e-11 liter, J_cav_ecav = 7.5e-15 liters per second, J_cav_cyt = 7.5e-14 liters per second, J_ecav_cyt = 1.5e-17 liters per second
  V_cav = 0.01 * V_cell
  V_ecav = 0.02 * V_cell
  V_cyt = 0.5 * V_cell
  d(cAMP_cav)/dtime = dcAMP_AC_56_dt - (dcAMP_cav_PDE2_dt + dcAMP_cav_PDE3_dt + dcAMP_cav_PDE4_dt) - J_cav_ecav * (cAMP_cav - cAMP_ecav) / V_cav - J_cav_cyt * (cAMP_cav - cAMP_cyt) / V_cav
  d(cAMP_ecav)/dtime = dcAMP_AC_47_ecav_dt - (dcAMP_ecav_PDE2_dt + dcAMP_ecav_PDE4_dt) + J_cav_ecav * (cAMP_cav - cAMP_ecav) / V_ecav - J_ecav_cyt * (cAMP_ecav - cAMP_cyt) / V_ecav
  d(cAMP_cyt)/dtime = dcAMP_AC_47_cyt_dt - (dcAMP_cyt_PDE2_dt + dcAMP_cyt_PDE3_dt + dcAMP_cyt_PDE4_dt) + J_cav_cyt * (cAMP_cav - cAMP_cyt) / V_cyt + J_ecav_cyt * (cAMP_ecav - cAMP_cyt) / V_cyt

This is Compartmentation of cAMP signaling in cardiac myocytes: a computational study (CellML model, repository biosimulations/biosimulations-physiome).

Publication: PMID 17293406

This CellML model does not run in COR due to the presence of DAEs, but runs in PCEnv and OpenCell to reproduce the published results. The CellML model has been based on the published paper and later corrections.
ABSTRACT: Receptor-mediated changes in cAMP production play an essential role in sympathetic and parasympathetic regulation of the electrical, mechanical, and metabolic activity of cardiac myocytes. However, responses to receptor activation cannot be easily ascribed to a uniform increase or decrease in cAMP activity throughout the entire cell. In this study, we used a computational approach to test the hypothesis that in cardiac ventricular myocytes the effects of beta(1)-adrenergic receptor (beta(1)AR) and M(2) muscarinic receptor (M(2)R) activation involve compartmentation of cAMP. A model consisting of two submembrane (caveolar and extracaveolar) microdomains and one bulk cytosolic domain was created using published information on the location of beta(1)ARs and M(2)Rs, as well as the location of stimulatory (G(s)) and inhibitory (G(i)) G-proteins, adenylyl cyclase isoforms inhibited (AC5/6) and stimulated (AC4/7) by G(i), and multiple phosphodiesterase isoforms (PDE2, PDE3, and PDE4). Results obtained with the model indicate that: 1), bulk basal cAMP can be high ( approximately 1 microM) and only modestly stimulated by beta(1)AR activation ( approximately 2 microM), but caveolar cAMP varies in a range more appropriate for regulation of protein kinase A ( approximately 100 nM to approximately 2 microM); 2), M(2)R activation strongly reduces the beta(1)AR-induced increases in caveolar cAMP, with less effect on bulk cAMP; and 3), during weak beta(1)AR stimulation, M(2)R activation not only reduces caveolar cAMP, but also produces a rebound increase in caveolar cAMP following termination of M(2)R activity. We conclude that compartmentation of cAMP can provide a quantitative explanation for several aspects of cardiac signaling.
The original paper reference is cited below:
Compartmentation of cAMP signaling in cardiac myocytes: a computational study, Radu V. Iancu, Stephen W. Jones, Robert D. Harvey, 2007, Biophysical Journal, volume 92, 3317-3331. PubMed ID: 17293406